D(1B) dopamine receptor (gene DRD5, UniProt P21918, HMDBP10826, locus 4p16.1); also called D(5) dopamine receptor, D1beta dopamine receptor, Dopamine D5 receptor

Organism: Homo sapiens
Location: Cell membrane; Multi-pass membrane protein
General function: Involved in G-protein coupled receptor protein signaling pathway
Specific function: This is one of the five types (D1 to D5) of receptors for dopamine. The activity of this receptor is mediated by G proteins which activate adenylyl cyclase
Domains: 7tm_1 (PF00001)

Associated metabolites:
Dopamine (PMID 17301410); Ziprasidone (PMID 17848919); Cabergoline (PMID 18691132, 16982285, 11436517); Ropinirole (PMID 18691132); Pramipexole (PMID 10641988); Lisuride (PMID 18691132); Apomorphine (PMID 11752352, 18691132); Fenoldopam (PMID 17139284, 17016423, 19293728, 8103596); Carphenazine (PMID 4889058, 4887393, 4861216); Pergolide (PMID 18691132); Bromocriptine (PMID 18691132); L-Dopa (PMID 18549347, 11978145, 9633680); Aripiprazole (PMID 17848919); Methotrimeprazine (PMID 15701205); Zuclopenthixol (PMID 1822319, 10222441); Rotigotine (PMID 18691132)

Gene Ontology:
Component: cell part; membrane part; intrinsic to membrane; integral to membrane
Function: molecular transducer activity; signal transducer activity; receptor activity; transmembrane receptor activity; g-protein coupled receptor activity; g-protein coupled amine receptor activity; dopamine receptor activity
Process: signaling; signaling pathway; cell surface receptor linked signaling pathway; g-protein coupled receptor protein signaling pathway

References:
PMID 14702039, PMID 15489334, PMID 10391209, PMID 1826762, PMID 1833775, PMID 1834671, PMID 10531415, PMID 11781417, PMID 7633397